Data on one enzyme class from the literature (BRENDA) (part 4 of 6)
Reaction: ATP + L-threonine + tRNAThr = AMP + diphosphate + L-threonyl-tRNAThr

kcat/KM:
- 0.00059 mM-1 s-1 for L-serine (pH 7.5, 30°C); Mesomycoplasma mobile [Zhou 2016]
- 0.00122 mM-1 s-1 for L-serine (pH 7.5, 30°C); Mycoplasma capricolum [Zhou 2016]
- 0.016 mM-1 s-1 for L-serine (in 100 mM Na-HEPES (pH 7.2), 30 mM KCl, 10 mM MgCl2, 2 mM potassium fluoride, at 37°C); Saccharomyces cerevisiae [Ling 2012a]
- 0.49 mM-1 s-1 for L-threonine (pH 7.5, 30°C); Mesomycoplasma mobile [Zhou 2016]
- 1.093 mM-1 s-1 for tRNAThr (pH 7.2, 37°C, tRNAThr1(G-1), MST1); Saccharomyces cerevisiae [Su 2011]
- 1.86 mM-1 s-1 for L-threonine (pH 7.5, 30°C); Mycoplasma capricolum [Zhou 2016]
- 11.18 mM-1 s-1 for L-threonine (in 100 mM Na-HEPES (pH 7.2), 30 mM KCl, 10 mM MgCl2, 2 mM potassium fluoride, at 37°C); Saccharomyces cerevisiae [Ling 2012a]
- 171.7 mM-1 s-1 for tRNAThr (pH 7.2, 37°C, tRNAThr1, MST1); Saccharomyces cerevisiae [Su 2011]
- 38.3 mM-1 s-1 for tRNAThr (pH 7.2, 37°C, ThrRS, aminoacylation with Thr); Escherichia coli [Ling 2010]
- 75.19 mM-1 s-1 for tRNAThr1 (pH 8.5, 30°C, recombinant enzyme); Saccharomyces cerevisiae [Zhou 2014]
- 90 mM-1 s-1 for tRNAThr (pH 7.2, 37°C, tRNAThr2, MST1); Saccharomyces cerevisiae [Su 2011]

Specific activity:
- 0.3 µmol/min/mg; Rattus norvegicus [Ogata 1994]
- 0.353 µmol/min/mg; Thermus thermophilus [Zheltonosova 1994]
- 0.636 µmol/min/mg; Saccharomyces pastorianus [Yamada 1978]
- 0.7 µmol/min/mg; Rattus norvegicus [Dignam 1980]

Function:
- BaThrRS enzyme structure homology modeling based on the EThrRS structure from Escherichia coli, PDB ID 1QF6, optimization using molecular dynamics simulations, overview. The substrate-binding region in BaThrRS consists of Arg372, Glu374, Phe388, Gln493, Ser531, and Arg534, which correspond to residues Arg363, Glu365, Phe379, Gln479, Ser517, and Arg520 in EThrRS; Brucella abortus [Li 2016]
- analysis of pre-transfer editing mechanism in yeast mitochondrial threonyl-tRNA synthetase (MST1) via the combined application of classical molecular dynamics and QM/MM-MD free energy calculations. The X-ray crystal structure of a single monomer of MST1 from Saccharomyces cerevisiae, PDB ID 3UH0 at 2.0 A resolution, is used as the starting structure for the computational studies. Molecular dynamics simulations, overview. Residues Gln180 and Gln292 are important in cofactor binding, Gln180 and Gln292 do not alternate in their H bonding to the Ser-AMP phosphate. Water molecules are able to enter and replace the H bonding networks and, as a result, MST1-bound Ser-AMP has increased variability in its positioning within the active site in comparison to Thr-AMP. A H-bond is intermittently formed between the alpha-amino group of the Thr and Ser and the side chain hydroxyl of Tyr270, though with markedly greater occurrence for Thr-AMP (22%) in comparison to Ser-AMP (7%). Mechanism of Thr-AMP and Ser-AMP hydrolysis determination by umbrella sampling on both ligands from three different initial conformations; Saccharomyces cerevisiae [Wei 2017]
- molecular dynamics simulation study of the dynamics of the active site organization during charging step of dimeric ThrRS from Escherichia coli (ecThrRS) bound with ectRNAThr. The active site residues of the motif 2 loop approach the proximal bases of tRNA and adenylate by slow diffusive motion (in nanosecond time scale) and make conformational changes of the respective side chains via ultrafast librational motion to develop precise hydrogen bond geometry. Presence of bound Mg2+ ions around tRNA and dynamically slow bound water are other common features of the enzyme. The presence of dynamically rigid zinc ion coordination sphere and bipartite mode of recognition of ectRNAThr are observed. Molecular dynamic simulation, overview; Escherichia coli [Dutta 2018]
- structure analysis of EcThrRS, functional importance of the Asp46 in the N1 domain and the Tyr173 in the N2 domain; Escherichia coli [Zhou 2016]
- the enzyme catalyzing the aminoacylation of tRNAThr1 and tRNAThr2, mitochondrial ThrRS (ScmtThrRS), encoded by the MST1 gene, is devoid of an editing domain, and consists only of the aminoacylation catalytic core connected to the C-terminal tRNA binding domain (CTD); Saccharomyces cerevisiae [Zhou 2014]
- evolution (ThrRSs from Mycoplasma species exhibit differences in their domain composition and editing active sites compared with the canonical ThrRSs. The Mycoplasma capricolum ThrRS, which harbors an N1 domain and a degenerate N2 domain, is editing-defective, and is thus not capable to support the growth of a yeast thrS deletion strain (ScDELTAthrS). Translational quality control of various ThrRSs and the role of the N1 domain in translational fidelity, overview. McThrRS has lost its post-transfer editing activity, probably because of its degenerate editing active site in the N2 domain. MmThrRS has negligible tRNA-dependent pretransfer editing capacities); Mycoplasma capricolum [Zhou 2016]
- evolution (ThrRSs from Mycoplasma species exhibit differences in their domain composition and editing active sites compared with the canonical ThrRSs. The Mycoplasma mobile ThrRS, the first example of a ThrRS naturally lacking the N1 domain, displays efficient post-transfer editing activity. Mycoplasma mobile ThrRS is able to support the growth of a yeast thrS deletion strain (ScDELTAthrS). Translational quality control of various ThrRSs and the role of the N1 domain in translational fidelity, overview); Mesomycoplasma mobile [Zhou 2016]
- evolution (crucial importance of the only absolutely conserved residue within the N1 domain in regulating post-transfer editing activityand editing active sites by mediating an N1-N2 domain interaction in Escherichia coli ThrRS. Translational quality control of various ThrRSs and the role of the N1 domain in translational fidelity, overview); Escherichia coli [Zhou 2016]
- evolution (evolutionary development of unusual tRNAThr1, containing an enlarged 8-nt anticodon loop, which is required to reassign CUN codons from leucine to threonine, tRNAThr phylogenetic analysis, overview. MST1 has co-evolved with tRNAThr, which evoled from tRNAHis); Saccharomyces cerevisiae [Su 2011]
- evolution (sequence comparison of threonyl-tRNA synthetases from Brucella abortus (BaThrRS) and Escherichia coli (EThrRS), which reveals 51% sequence identity); Brucella abortus [Li 2016]
- evolution (tRNAThr phylogenetic analysis, overview); Candida albicans [Su 2011]
- evolution (the catalytic core and tRNA binding domain of ScmtThrRS co-evolved to recognize the unusual tRNAThr1. Loss of the editing domain occurred at a very early stage in the evolution of yeast, while mitochondrial tRNALeu(CUN) reassignment was a more recent event. The 34UAG36 anticodon is harbored by mitochondrial tRNALeu(CUN) in other organisms, such as humans and even the yeasts Schizosaccharomyces pombe, Candida albicans. tRNALeu(CUN) has been consistently lost in the Saccharomyces cerevisiae mitochondrion during the evolution of the 24 mitochondrial tRNA genes. tRNAThr1 is not derived from the lost tRNALeu (CUN) but from tRNAHis with a 34GUG36 anticodon); Saccharomyces cerevisiae [Zhou 2014]
- evolution (the enzyme belongs to the class II of aminoacyl-tRNA sythetases); Escherichia coli [Dutta 2018]
- malfunction (identification of the zebrafish cq16 missense mutant Q502R presenting the disorganized vessels with abnormal branching of the established intersegmental vessels (ISVs) as well as aberrant patterning of the brain vascular network after 50 h post fertilization. The mutation in cq16 mutant gene encoding threonyl-tRNA synthetase (tars) is responsible for the phenotype. The abnormal branching of ISVs is caused by the increased expression of vascular endothelial growth factor A (vegfa) in tarscq16 mutant. Inhibition of Vegf signaling suppresses the abnormal vascular branching observed in tarscq16 mutant. The mutation in tars leads to ISV abundant sprouting in zebrafish. Injection of human TARS mRNA potently reduces the vascular aberrant branching in tarscq16 mutant); Danio rerio [Cao 2016]
- malfunction (mutation of threonyl-tRNA synthetase results in a lethal albinic rice mutant las. las mutant plants show weak chlorophyll fluorescence, negligible chlorophyll accumulation, and defective thylakoid membrane development. Chloroplast-encoded protein levels are sharply reduced in the las mutant. Biogenesis of chloroplast rRNAs (16S and 23S rRNA) is arrested, leading to impaired translation and protein synthesis. Expression levels of class I genes (PsbD1, PsaA1, PsaA2 and RBCL) in the las mutant are sharply reduced compared to wild type, class II genes (NADH2, NADH4, ATPCFalpha) are expressed normally, and expressions of class III genes (RpoA, RpoB, RpoC1 and RpoC2) are increased compared to wild-type. NEP accumulates in the las mutant, whereas those of genes transcribed by PEP are impaired. The plastid ribosomal RNA biogenesis system is abnormal in las plants. Phenotype, overview); Oryza sativa Indica Group [Zhang 2017]
- malfunction (reactive oxygen species cause editing defect and misacylation by WT ThrRS. H2O2-induced Ser-tRNAThr formation causes protein mistranslation); Escherichia coli [Ling 2010]
- malfunction (threonyl-tRNA synthetase (ThrRS) misactivates serine and utilizes an editing site cysteine (C182 in Escherichia coli) to hydrolyze Ser-tRNAThr. Hydrogen peroxide oxidizes C182, leading to SertRNAThr production and mistranslation of threonine codons as serine. C182 is oxidized to sulfenic acid by air, hydrogen peroxide, and hypochlorite. Air oxidation increases the Ser-tRNAThr level in the presence of elongation factor Tu. C182 forms a putative metal binding site with three conserved histidine residues (H73, H77, and H186). H73 and H186, but not H77, are critical for activating C182 for oxidation. Zinc or nickel ions inhibit C182 oxidation by hydrogen peroxide. Bacteria may use ThrRS editing to sense the oxidant levels in the environment. C182 oxidation modeling, overview. C182 is directly activated by H73 and H186 rather than by a metal ion. Chronic oxidative stress leads to ThrRS mistranslation in vivo); Escherichia coli [Wu 2014]
- malfunction (threonyl-tRNA synthetase overexpression correlates with angiogenic markers and progression of human ovarian cancer); Homo sapiens [Wellman 2014]
- metabolism (in Arabidopsis thaliana, 18 aminoacyl-tRNA synthetases, aaRSs, including of AtThr-tRNA synthetase, are dually targeted to mitochondria and chloroplasts); Arabidopsis thaliana [Ye 2015]
- metabolism (in certain yeast mitochondria, CUN codons are reassigned from leucine to threonine, which requires an unusual tRNAThr with an enlarged 8-nt anticodon loop, tRNAThr1); Saccharomyces cerevisiae [Su 2011]
- metabolism (in certain yeast mitochondria, CUN codons are reassigned from leucine to threonine, which requires an unusual tRNAThr with an enlarged 8-nt anticodon loop, tRNAThr1. But in Candida albicans, the CUN codons remain assigned to leucine, and MST1 cannot threonylate tRNAThr); Candida albicans [Su 2011]
- physiological function (ApThrRS-1 catalyses only the aminoacylation of the cognate tRNA); Aeropyrum pernix [Shimizu 2009]
- physiological function (ApThrRS-2 is necessary for trans-editing, like the deaminoacylation of a misacylated serine moiety at the CCA terminus); Aeropyrum pernix [Shimizu 2009]
- physiological function (a conserved, noncanonical function of tars regulates vascular development presumably by modulating the expression of vascular endothelial growth factor A (vegfa). Vegf signaling stimulates endothelial cell migration and proliferation by activating Vegf receptor tyrosine kinases); Danio rerio [Cao 2016]
- physiological function (a thermosensitive mutant in ThrRS shows albino phenotype and is lethal after the 4-leaf stage at 20°C but recovers to normal when the temperatures rises. The Lys-to-Arg mutation in the anticodon-binding domain hampers chloroplast development under cold stress. The loss of function of the ThrRS core domain in TSV2 leads to seedling death regardless of growing temperatures. The mutant has a specific expression in early leaves and results in the downregulation of genes associated with chlorophyll biosynthesis, photosynthesis, and chloroplast development at cold conditions); Oryza sativa Japonica Group [Lin 2021]
- physiological function (amino acid discrimination does not occur at the aminoacyl transfer step. pre-Transfer hydrolysis contributes to proofreading only when the rate of transfer is slowed significantly. Thus, the relative contributions of pre- and posttransfer editing in ThrRS are subject to modulation by the rate of aminoacyl transfer); Escherichia coli [Minajigi 2010]
- physiological function (aminoacyl-tRNA synthetases (aaRSs) catalyze the activation of the corresponding amino acids and attachment to their cognate tRNAs with extremely high fidelity due to pre- and post-transfer editing processes); Saccharomyces cerevisiae [Wei 2017]
- physiological function (aminoacyl-tRNA synthetases maintain the fidelity during protein synthesis by selective activation of cognate amino acids at the aminoacylation site and hydrolysis of misformed aminoacyl-tRNAs at the editing site, crystal structure PDB ID 1TJE); Escherichia coli [Wu 2014]
- physiological function (correct aminoacyl-tRNA generation is critical for the faithful transduction of genetic information, which is supported by the high levels of amino acid conservation in editing active sites of specific aaRSs across the three domains of life. Enzyme EcThrRS is an editing-capable enzyme, that can remove noncognate Ser. The N1 domain is essential for editing by EcThrRS. The enzyme shows strong tRNA-dependent editing, including the pre- and post-transfer editing of EcThrRS); Escherichia coli [Zhou 2016]
- physiological function (correct aminoacyl-tRNA generation is critical for the faithful transduction of genetic information, which is supported by the high levels of amino acid conservation in editing active sites of specific aaRSs across the three domains of life. The enzyme misactivates noncognate Ser and therefore requires an editing function to ensure the correct Thr-tRNAThr formation. Enzyme McThrRS is not able to hydrolyze Ser-tRNAThr and remove noncognate Ser. The degeneration of the crucial editing active sites of McThrRS impairs its posttransfer editing, McThrRS has lost its post-transfer editing activity, probably because of its degenerate editing active site in the N2 domain. McThrRS is unable to complement the loss of Saccharomyces cerevisiae thrS in vivo, because of its lack of editing activity); Mycoplasma capricolum [Zhou 2016]
- physiological function (correct aminoacyl-tRNA generation is critical for the faithful transduction of genetic information, which is supported by the high levels of amino acid conservation in editing active sites of specific aaRSs across the three domains of life. The enzyme misactivates noncognate Ser and therefore requires an editing function to ensure the correct Thr-tRNAThr formation. Enzyme MmThrRS is able to hydrolyze Ser-tRNAThr and remove noncognate Ser. MmThrRS, which has an intact N2 domain, has post-transfer editing activity, editing-crucial residues include Lys86, Asp117, Cys119, and His123. MmThrRS has negligible tRNA-dependent pretransfer editing capacities. MmThrRS can complement the loss of Saccharomyces cerevisiae thrS in vivo, because of its lack of editing activity. The absence of the N1 domain of MmThrRS increases in vivo activity and optimizes enzyme protein structure/stability); Mesomycoplasma mobile [Zhou 2016]
- physiological function (despite the absence of the editing domain, Saccharomyces cerevisiae mitochondrial ThrRS (ScmtThrRS) harbors a tRNA-dependent pretransfer editing activity. Only the usual tRNAThr2 stimulates pre-transfer editing, establishing the an example of a synthetase exhibiting tRNA-isoacceptor specificity during pre-transfer editing. The failure of tRNAThr1 to stimulate tRNA-dependent pre-transfer editing is due to the lack of an editing domain. tRNA-dependent pretransfer editing takes place in the aminoacylation catalytic core, tRNA-dependent editing process mechanism, overview. The anticodon nucleotides of SctRNAThr or tRNAThr2 are critical for the pre-transfer editing activity of SccytThrRS or ScmtThrRS); Saccharomyces cerevisiae [Zhou 2014]
- physiological function (interaction of the dual targeting peptide of Thr-tRNA synthetase with the chloroplastic receptor Toc34 (AtToc34) in Arabidopsis thaliana, analysis of mode of interactions of a dual targeting peptide with both Tom20 and Toc34. Effect of peptides corresponding to different segments of AtThrRS-dTP on in vitro import of organelle specific proteins. The N-terminal A2-Y29 segment of AtThrRS-dTP is essential for import into both organelles, while the C-terminal L30-P60 part is important for chloroplastic import efficiency. The recognition of the dual targeting peptide of AtThr-tRNA synthetase is different for the mitochondrial and chloroplastic receptors); Arabidopsis thaliana [Ye 2015]
- physiological function (the final localisation of Thr-tRNA synthetase, expressed as a precursor protein, depends on the dual targeting peptide ThrRS-dTP); Arabidopsis thaliana [Berglund 2009]
- physiological function (threonyl-tRNA synthetase (TARS) has an extracellular angiogenic activity separate from its function in protein synthesis. Strong association between the tumor expression of TARS and advancing stage of epithelial ovarian cancer, TARS expression and localization are also correlated with vascular endothelial growth factor (VEGF). Enzyme TARS is a regulator of the tumor microenvironment. TARS is secreted from ovarian cancer cells in response to cell stress); Homo sapiens [Wellman 2014]
- physiological function (threonyl-tRNA synthetase is essential for plant development by stabilizing of nuclear-encoded RNA polymerase (NEP) and plastid-encoded RNA polymerase (PEP) gene expressions and chloroplast protein synthesis. LAS is also essential for protein synthesis and construction of the ribosome system in rice chloroplasts); Oryza sativa Indica Group [Zhang 2017]

Expression:
- up-regulated (TARS expression is increased in epithelial ovarian cancer and correlates with markers of angiogenic progression. TARS is overexpressed in infiltrating leukocytes within ovarian tumors); Homo sapiens [Wellman 2014]

Localisation:
- in Arabidopsis thaliana, 18 aminoacyl-tRNA synthetases, aaRSs, including of AtThr-tRNA synthetase, are dually targeted to mitochondria and chloroplasts. The C-terminal unstructured AtThrRS-dTP(30-60) part of the dual targeting peptide reveals very strong inhibition (90%) of the chloroplast import and affects the mitochondrial import to much lower extent (25%). The mitochondrial receptor Tom20 interacts mostly with the N-terminal portion of the AtThrRS-dTP(2-60) peptide, whereas the chloroplastic receptor Toc34 interacts with both the N- and C-terminal segments of the dual targeting peptide. The interaction of Toc34 with the C-terminal part of AtThrRS-dTP(2-60) shows that a helical structure is not required; Arabidopsis thaliana [Ye 2015]
- subcellular localization and expression analysis of LAS; Oryza sativa Indica Group [Zhang 2017]
- chloroplast; Arabidopsis thaliana, Oryza sativa Indica Group, Oryza sativa Japonica Group [Berglund 2009, Ye 2015, Zhang 2017, Lin 2021]
- cytoplasm; Bos taurus, Saccharomyces cerevisiae, Escherichia coli [Walker 1983, Pape 1985, Wu 2014]
- cytoplasm (major part, enzyme participates in a multienzyme complex, not as large and stable as the one from nucleus); Cricetulus griseus, Oryctolagus cuniculus [Nathanson 2000]
- cytosol; Rattus norvegicus [Ogata 1994]
- extracellular (enzyme TARS is secreted from ovarian cancer cells in response to cell stress); Homo sapiens [Wellman 2014]
- mitochondrion; Bos taurus, Arabidopsis thaliana, Saccharomyces cerevisiae [Walker 1983, Freist 1995, Berglund 2009, Ling 2012a, Ling 2012b, Wei 2017, Zhou 2014]
- nucleus (0.15% of total activity in the cell, enzyme participates in a large and stable multienzyme complex); Oryctolagus cuniculus [Nathanson 2000]
- nucleus (0.4% of total activity in the cell, enzyme participates in a large and stable multienzyme complex); Cricetulus griseus [Nathanson 2000]
- particle-bound (association of the enzyme with high MW cellular component); Rattus norvegicus [Arbeeny 1979]

Source tissue:
- Ehrlich ascites carcinoma cell; Mus musculus [Freist 1995]
- kidney (cell line LCC-RK1); Oryctolagus cuniculus [Nathanson 2000]
- leaf; Arabidopsis thaliana [Ye 2015]
- leaf (gene LAS is constitutively expressed with relatively high level in leaves); Oryza sativa Indica Group [Zhang 2017]
- leaf (highly expressed in the 1st and 2nd leaves, and weakly signaled in flag-leaf); Oryza sativa Japonica Group [Lin 2021]
- liver; Bos taurus, Rattus norvegicus, Mus musculus [Walker 1983, Arbeeny 1979, Freist 1995, Ogata 1994, Aoyama 1990, Holley 1961, Aoyama 1973, Dignam 1980]
- ovarian cancer cell (ovarian tissues from 70 patients diagnosed with epithelial ovarian cancer and 12 control patients are assessed for expression of TARS, vascular endothelial growth factor (VEGF), and platelet endothelial cell adhesion molecule (PECAM) using immunohistochemistry. TARS is overexpressed in infiltrating leukocytes within ovarian tumors); Homo sapiens [Wellman 2014]
- ovary (cell line CRL-1781); Cricetulus griseus [Nathanson 2000]
- ovary cell line (parental GAT- and borrelidin-resistant 2000A); Cricetulus griseus [Gerken 1984]
- panicle (low expression level); Oryza sativa Japonica Group [Lin 2021]
- placenta; Homo sapiens [Freist 1995]
- reticulocyte; Oryctolagus cuniculus [Freist 1995, Fedorov 1987]
- root (low expression level); Oryza sativa Japonica Group [Lin 2021]
- seedling; Oryza sativa Indica Group [Zhang 2017]
- SK-OV-3 cell (TARS secretion from SK-OV-3 human ovarian cancer cells); Homo sapiens [Wellman 2014]
- skeletal muscle; Rattus norvegicus [Arbeeny 1979]
- stem (low expression level); Oryza sativa Japonica Group [Lin 2021]

Post-translational modification:
- glycoprotein; Rattus norvegicus [Dignam 1980]

Variants:
- a minimalist mitochondrial threonyl-tRNA synthetase exhibits tRNA-isoacceptor specificity during proofreading, complementation of a ScmtThrRS gene knockout strain. Construction of the gene encoding the chimeric Saccharomyces cerevisiae cytoplasmic-mitochondrial ThrRS (CmThrRS), overview. Role of the tRNAThr1 anticodon in editing by CmThrRS. The MST1 gene knockout strain, ScDELTAMST1, reveals that aminoacylation and tRNA binding domains co-evolved to acquire tRNAThr1 recognition capability; Saccharomyces cerevisiae [Zhou 2014]
- borrelidin-resistant derivative cell line 2000A; Cricetulus griseus [Gerken 1984]
- borrelidin-resistant mutant; Escherichia coli [Paetz 1973]
- construction of a truncated enzyme: core domain DELTAN comprising residues 242-642; Escherichia coli [Torres-Larios 2002]
- construction of chromosomal disruption null mutant strain with no activity, construction of a truncated mutant lacking the N1 and N2 domains, 93.5fold increased activity; Escherichia coli [Caillet 2003]
- construction of mutants consisting of catalytic or editing enzyme domains, overview; Methanocaldococcus jannaschii [Korencic 2004]
- construction of mutants consisting of catalytic or editing enzyme domains, overview, construction of mutant strain PBL205 with a disruption of gene thrS, i.e. SSO3004-3050; Saccharolobus solfataricus [Korencic 2004]
- mutations of any of the three amino acids forming the zinc-binding site inactivate the enzyme and have a dominant negative effect on growth if the corresponding genes are placed on a multicopy plasmid, not due to the formation of inactive heterodimers, the titration of tRNAThr by an inactive enzyme, or its misaminoacylation but is, rather, due to the regulatory function of threonyl-tRNA synthetase, overview, the mutations confer a dominant lethal phenotype, overproduction of the inactive enzyme represses the expression of the wild-type chromosomal copy of the gene to an extent incompatible with bacterial growth, phenotypes, overview; Escherichia coli K-12 [Caillet 2007]
- the albinic las mutant is selected from an MNU-mutagenized population of indica cultivar N22, transgenic rice lines are produced by Agrobacterium tumefaciens-mediated co-cultivation. Albinic plants die at the fourth leaf stage presumably as seed nutrient reserves becomes exhausted, phenotype, overview. Expression levels of class I genes (PsbD1, PsaA1, PsaA2 and RBCL) in the las mutant are sharply reduced compared to wild type, class II genes (NADH2, NADH4, ATPCFalpha) are expressed normally, and expressions of class III genes (RpoA, RpoB, RpoC1 and RpoC2) are increased compared to wild-type. NEP accumulates in the las mutant, whereas those of genes transcribed by PEP are impaired. Phenotype, overview; Oryza sativa Indica Group [Zhang 2017]
- the mutant EcThrRS-DELTAN1 lacking domain N1 shows no post-transfer editing activity; Escherichia coli [Zhou 2016]
- truncated lamdaN-enzyme mutant, lacking the N-terminal domains N1 and N2, produces Ser-tRNAThr, reduced activity and altered substrate recognition compared to the wild-type which does nearly not incorporate serine; Escherichia coli [Dock-Bregeon 2000, Sankaranarayanan 2000]
- C182A (site-directed mutagenesis, the mutation leads to loss of editing activity and to Ser misacylation to tRNAThr. C182A and C182S mutations reduce the kcat value of editing over 500fold); Escherichia coli [Wu 2014]
- C182S (site-directed mutagenesis, the mutation leads to loss of editing activity and to Ser misacylation to tRNAThr. C182A and C182S mutations reduce the kcat value of editing over 500fold); Escherichia coli [Wu 2014]
- D180A (charging of tRNAThr with serine, mutant is no longer able to rapidly deacetylate Ser-tRNAThr); Escherichia coli [Dock-Bregeon 2000]
- D423A (the mutant shows reduced catalytic efficiency compared to the wild type enzyme); Saccharomyces cerevisiae [Ling 2012b]
- D435A (site-directed mutagenesis, mutant shows a similar Ki for inhibitor borrelidin compared to the wild-type enzyme); Escherichia coli [Ruan 2005]
- D437A (the mutant shows strongly increased catalytic efficiency compared to the wild type enzyme); Saccharomyces cerevisiae [Ling 2012b]
- D46E (site-directed mutagenesis, the mutant has a modest reduction in its aminoacylation activity compared to wild-type, and its post-transfer editing activity is abolished); Escherichia coli [Zhou 2016]
- D46E/H186G (site-directed mutagenesis, the mutant EcThrRS strongly supports growth of a yeast thrS deletion strain (ScDELTAthrS)); Escherichia coli [Zhou 2016]
- D46E/Y173F (site-directed mutagenesis, the mutant EcThrRS supports growth of a yeast thrS deletion strain (ScDELTAthrS)); Escherichia coli [Zhou 2016]
- D46E/Y173H (site-directed mutagenesis, the mutant does not support growth of a yeast thrS deletion strain (ScDELTAthrS)); Escherichia coli [Zhou 2016]
- D46E/Y173K (site-directed mutagenesis, the mutant does not support growth of a yeast thrS deletion strain (ScDELTAthrS)); Escherichia coli [Zhou 2016]
- D46E/Y173R (site-directed mutagenesis, the mutant does not support growth of a yeast thrS deletion strain (ScDELTAthrS)); Escherichia coli [Zhou 2016]
- D46E/Y173S (site-directed mutagenesis, the mutant does not support growth of a yeast thrS deletion strain (ScDELTAthrS)); Escherichia coli [Zhou 2016]
- D46R (site-directed mutagenesis, the mutant has a modest reduction in its aminoacylation activity compared to wild-type, and its post-transfer editing activity is abolished); Escherichia coli [Zhou 2016]
- D549A (modified interation of anticodon loop/C-ter domain, activity similar to the wild-type); Escherichia coli [Caillet 2003]
- E134A (site-directed mutagenesis, the mutation has no effect on the deacylation activity); Pyrococcus abyssi [Hussain 2006]
- E258K (modified interation with the superrepressor, no activity); Escherichia coli [Caillet 2003]
- E259K (modified interation with the superrepressor, unaltered activity); Escherichia coli [Caillet 2003]
- E401A (the mutant shows strongly increased catalytic efficiency compared to the wild type enzyme); Saccharomyces cerevisiae [Ling 2012b]

Enzyme: EC 6.1.1.3: threonine-tRNA ligase.

References:
[Walker 1983] Walker, E.J.; Treacy, G.B.; Jeffrey, P.D. Molecular weights of mitochondrial and cytoplasmic aminoacyl-tRNA synthetases of beef liver and their complexes (1983), Biochemistry, 22, 1934-1941.
[Arbeeny 1979] Arbeeny, C.M.; Briden, K.L.; Stirewalt, W.S. The activity and sedimentation properties of the aminoacyl-tRNA synthetases of rat skeletal muscle (1979), Biochim. Biophys. Acta, 564, 191-201.
[Freist 1995] Freist, W.; Gauss, D.H. Threonyl-tRNA synthetase. (1995), Biol. Chem. Hoppe-Seyler, 376, 213-224.
[Ogata 1994] Ogata, K.; Kurahashi, A.; Nishiyama, C.; Terao, K. Presence and role of the 5SrRNA-L5 protein complex (5SRNP) in the threonyl- and histidyl-tRNA synthetase complex in rat liver cytosol (1994), Biochim. Biophys. Acta, 1218, 388-400.
[Zheltonosova 1994] Zheltonosova, J.; Melnikova, E.; Garber, M.; Reinbolt, J.; Kern, D.; Ehresmann, C.; Ehresmann, B. Threonyl-tRNA synthetase from Thermus thermophilus. Purification and some structural and kinetic properties (1994), Biochimie, 76, 71-77.
[Aoyama 1990] Aoyama, H. Spermine stimulates the threonyl-tRNA formation in rat liver (1990), Chem. Biol. Interact., 74, 33-43.
[Holley 1961] Holley, R.W.; Brunngraber, E.F.; Saad, F.; Williams, H.H. Partial purification of the threonine- and tyrosine-activating enzymes from rat liver, and the effect of potassium ion on the activity of the tyrosine enzyme (1961), J. Biol. Chem., 236, 197-199.
[Aoyama 1973] Aoyama, H.; Chaimovich, H. Effect of spermine on the reaction catalyzed by threonyl-tRNA synthetase from rat liver (1973), Biochim. Biophys. Acta, 309, 502-507.
[Paetz 1973] Paetz, W.; Nass, G. Biochemical and immunological characterization of threonyl-tRNA synthetase of two borrelidin-resistant mutants of Escherichia coli K12 (1973), Eur. J. Biochem., 35, 331-337.
[Yamada 1978] Yamada, H. Rapid purification of threonyl-tRNA synthetase from Saccharomyces carlsbergensis by affinity elution from phosphocellulose (1978), J. Biochem., 83, 1583-1589.
[Dignam 1980] Dignam, J.D.; Rhodes, D.G.; Deutscher, M.P. Purification and structural characterization of rat liver threonyl transfer ribonucleic acid synthetase (1980), Biochemistry, 19, 4978-4984.
[Gerken 1984] Gerken, S.C.; Arfin, S.M. Threonyl-tRNA synthetase from Chinese hamster ovary cells is phosphorylated on serine (1984), J. Biol. Chem., 259, 11160-11161.
[Pape 1985] Pape, L.K.; Tzagoloff, A. Cloning and characterization of the gene for the yeast cytoplasmic threonyl-tRNA synthetase (1985), Nucleic Acids Res., 13, 6171-6183.
[Fedorov 1987] Fedorov, A.N.; Ovchinnikov, L.P. Interaction of eukaryotic threonyl-tRNA synthetase with high-Mr RNAs and tRNAThr (1987), Eur. J. Biochem., 169, 185-191.
[Dock-Bregeon 2000] Dock-Bregeon, A.; Sankaranarayanan, R.; Romby, P.; Caillet, J.; Springer, M.; Rees, B.; Francklyn, C.S.; Ehresmann, C.; Moras, D. Transfer RNA-mediated editing in threonyl-tRNA synthetase. The class II solution to the double discrimination problem (2000), Cell, 103, 877-884.
[Nathanson 2000] Nathanson, L.; Deutscher, M.P. Active aminoacyl-tRNA synthetases are present in nuclei as a high molecular weight multienzyme complex (2000), J. Biol. Chem., 275, 31559-31562.
[Caillet 2003] Caillet, J.; Nogueira, T.; Masquida, B.; Winter, F.; Graffe, M.; Dock-Bregeon, A.C.; Torres-Larios, A.; Sankaranarayanan, R.; Westhof, E.; Ehresmann, B.; Ehresmann, C.; Romby, P.; Springer, M. The modular structure of Escherichia coli threonyl-tRNA synthetase as both an enzyme and a regulator of gene expression (2003), Mol. Microbiol., 47, 961-974.
[Sankaranarayanan 2000] Sankaranarayanan, R.; Dock-Bregeon, A.C.; Rees, B.; Bovee, M.; Caillet, J.; Romby, P.; Francklyn, C.S.; Moras, D. Zinc ion mediated amino acid discrimination by threonyl-tRNA synthetase (2000), Nat. Struct. Biol., 7, 461-465.
[Torres-Larios 2002] Torres-Larios, A.; Dock-Bregeon, A.C.; Romby, P.; Rees, B.; Sankaranarayanan, R.; Caillet, J.; Springer, M.; Ehresmann, C.; Ehresmann, B.; Moras, D. Structural basis of translational control by Escherichia coli threonyl tRNA synthetase (2002), Nat. Struct. Biol., 9, 343-347.
[Ruan 2005] Ruan, B.; Bovee, M.L.; Sacher, M.; Stathopoulos, C.; Poralla, K.; Francklyn, C.S.; Soll, D. A unique hydrophobic cluster near the active site contributes to differences in borrelidin inhibition among threonyl-tRNA synthetases (2005), J. Biol. Chem., 280, 571-577.
[Korencic 2004] Korencic, D.; Ahel, I.; Schelert, J.; Sacher, M.; Ruan, B.; Stathopoulos, C.; Blum, P.; Ibba, M.; Soll, D. A freestanding proofreading domain is required for protein synthesis quality control in archaea (2004), Proc. Natl. Acad. Sci. USA, 101, 10260-10265.
[Hussain 2006] Hussain, T.; Kruparani, S.P.; Pal, B.; Dock-Bregeon, A.C.; Dwivedi, S.; Shekar, M.R.; Sureshbabu, K.; Sankaranarayanan, R. Post-transfer editing mechanism of a D-aminoacyl-tRNA deacylase-like domain in threonyl-tRNA synthetase from archaea (2006), EMBO J., 25, 4152-4162.
[Caillet 2007] Caillet, J.; Graffe, M.; Eyermann, F.; Romby, P.; Springer, M. Mutations in residues involved in zinc binding in the catalytic site of Escherichia coli threonyl-tRNA synthetase confer a dominant lethal phenotype (2007), J. Bacteriol., 189, 6839-6848.
[Shimizu 2009] Shimizu, S.; Juan, E.C.; Sato, Y.; Miyashita, Y.; Hoque, M.M.; Suzuki, K.; Sagara, T.; Tsunoda, M.; Sekiguchi, T.; Dock-Bregeon, A.C.; Moras, D.; Takenaka, A. Two complementary enzymes for threonylation of tRNA in crenarchaeota: crystal structure of Aeropyrum pernix threonyl-tRNA synthetase lacking a cis-editing domain (2009), J. Mol. Biol., 394, 286-296.
[Berglund 2009] Berglund, A.K.; Spanning, E.; Biverstahl, H.; Maddalo, G.; Tellgren-Roth, C.; Maeler, L.; Glaser, E. Dual targeting to mitochondria and chloroplasts: Characterization of Thr-tRNA synthetase targeting peptide (2009), Mol. Plant, 2, 1298-1309.
[Minajigi 2010] Minajigi, A.; Francklyn, C.S. Aminoacyl transfer rate dictates choice of editing pathway in threonyl-tRNA synthetase (2010), J. Biol. Chem., 285, 23810-23817.
[Su 2011] Su, D.; Lieberman, A.; Lang, B.F.; Simonovic, M.; Soell, D.; Ling, J. An unusual tRNAThr derived from tRNAHis reassigns in yeast mitochondria the CUN codons to threonine (2011), Nucleic Acids Res., 39, 4866-4874.
[Ling 2010] Ling, J.; Soell, D. Severe oxidative stress induces protein mistranslation through impairment of an aminoacyl-tRNA synthetase editing site (2010), Proc. Natl. Acad. Sci. USA, 107, 4028-4033.
[Ling 2012a] Ling, J.; Peterson, K.M.; Simonovic, I.; Soell, D.; Simonovic, M. The mechanism of pre-transfer editing in yeast mitochondrial threonyl-tRNA synthetase (2012), J. Biol. Chem., 287, 28518-28525.
[Ling 2012b] Ling, J.; Peterson, K.M.; Simonovic, I.; Cho, C.; Soell, D.; Simonovic, M. Yeast mitochondrial threonyl-tRNA synthetase recognizes tRNA isoacceptors by distinct mechanisms and promotes CUN codon reassignment (2012), Proc. Natl. Acad. Sci. USA, 109, 3281-3286.
[Wei 2017] Wei, W.; Gauld, J.; Monard, G. Pretransfer editing in threonyl-tRNA synthetase roles of differential solvent accessibility and intermediate stabilization (2017), ACS Catal., 7, 3102-3112 .
[Cao 2016] Cao, Z.; Wang, H.; Mao, X.; Luo, L. Noncanonical function of threonyl-tRNA synthetase regulates vascular development in zebrafish (2016), Biochem. Biophys. Res. Commun., 473, 67-72 .
[Wellman 2014] Wellman, T.L.; Eckenstein, M.; Wong, C.; Rincon, M.; Ashikaga, T.; Mount, S.L.; Francklyn, C.S.; Lounsbury, K.M. Threonyl-tRNA synthetase overexpression correlates with angiogenic markers and progression of human ovarian cancer (2014), BMC Cancer, 14, 620 .
[Ye 2015] Ye, W.; Spanning, E.; Glaser, E.; Maeler, L. Interaction of the dual targeting peptide of Thr-tRNA synthetase with the chloroplastic receptor Toc34 in Arabidopsis thaliana (2015), FEBS open bio, 5, 405-412 .
[Li 2016] Li, M.; Wen, F.; Zhao, S.; Wang, P.; Li, S.; Zhang, Y.; Zheng, N.; Wang, J. Exploring the molecular basis for binding of inhibitors by threonyl-tRNA synthetase from Brucella abortus A virtual screening study (2016), Int. J. Mol. Sci., 17, E1078 .
[Zhou 2016] Zhou, X.L.; Chen, Y.; Fang, Z.P.; Ruan, Z.R.; Wang, Y.; Liu, R.J.; Xue, M.Q.; Wang, E.D. Translational quality control by bacterial threonyl-tRNA synthetases (2016), J. Biol. Chem., 291, 21208-21221 .
[Dutta 2018] Dutta, S.; Nandi, N. Classical molecular dynamics simulation of seryl tRNA synthetase and threonyl tRNA synthetase bound with tRNA and aminoacyl adenylate (2018), J. Biomol. Struct. Dyn., 2018, 1-23 .
[Zhou 2014] Zhou, X.L.; Ruan, Z.R.; Wang, M.; Fang, Z.P.; Wang, Y.; Chen, Y.; Liu, R.J.; Eriani, G.; Wang, E.D. A minimalist mitochondrial threonyl-tRNA synthetase exhibits tRNA-isoacceptor specificity during proofreading (2014), Nucleic Acids Res., 42, 13873-13886 .
[Wu 2014] Wu, J.; Fan, Y.; Ling, J. Mechanism of oxidant-induced mistranslation by threonyl-tRNA synthetase (2014), Nucleic Acids Res., 42, 6523-6531 .
[Zhang 2017] Zhang, Y.Y.; Hao, Y.Y.; Wang, Y.H.; Wang, C.M.; Wang, Y.L.; Long, W.H.; Wang, D.; Liu, X.; Jiang, L.; Wan, J.M. Lethal albinic seedling, encoding a threonyl-tRNA synthetase, is involved in development of plastid protein synthesis system in rice (2017), Plant Cell Rep., 36, 1053-1064 .
[Lin 2021] Lin, D.; Zhou, W.; Wang, Y.; Sun, J.; Pan, X.; Dong, Y. Rice TSV2 encoding threonyl-tRNA synthetase is needed for early chloroplast development and seedling growth under cold stress (2021), G3 (Bethesda), 11, jkab196.